One subsystem of Konduru2020 - Genome-scale metabolic reconstruction and in silico analysis of rice leaf blight pathogen, Xanthomonas oryzae (BioModels MODEL1912100001), a genome-scale metabolic model of Xanthomonas oryzae: 6 reactions and 5 genes.

1. Glucose-1-phosphate thymidylyltransferase, EC 2.7.7.24
   dTTP + D-Glucose 1-phosphate + H+ <-> dTDPglucose + Diphosphate  (cytosol or cell or cytosol)
   Genes: XOO0793

2. UKRXN3
   5-amino-1-(5-phospho-D-ribosyl)imidazole <-> 4-Amino-5-hydroxymethyl-2-methylpyrimidine  (cytosol or cell or cytosol)
   Genes: XOO0947

3. Hydroxymethylpyrimidine kinase (ATP), EC 2.7.1.49
   4-Amino-5-hydroxymethyl-2-methylpyrimidine + ATP <-> 4-Amino-2-methyl-5-phosphomethylpyrimidine + ADP + H+  (cytosol or cell or cytosol)
   Genes: XOO2928

4. Phosphomethylpyrimidine kinase, EC 2.7.4.7
   4-Amino-2-methyl-5-phosphomethylpyrimidine + ATP -> 2-Methyl-4-amino-5-hydroxymethylpyrimidine diphosphate + ADP  (cytosol or cell or cytosol)
   Genes: XOO2928

5. Thiamine-phosphate diphosphorylase, EC 2.5.1.3
   2-Methyl-4-amino-5-hydroxymethylpyrimidine diphosphate + 4-Methyl-5-(2-phosphoethyl)-thiazole + H+ -> Diphosphate + Thiamin monophosphate  (cytosol or cell or cytosol)
   Genes: XOO1123

6. Thiamine-phosphate kinase, EC 2.7.4.16
   ATP + Thiamin monophosphate -> ADP + Thiamine diphosphate  (cytosol or cell or cytosol)
   Genes: XOO3850

Genes: XOO3850, XOO0793, XOO1123, XOO2928, XOO0947

Subsystem: Thiamine metabolism